Receptor for advanced glycation endp ro ducts (RAGE) is akey pathway for inflammatory complication sinaging and chronic disease
The role of advanced glycation end products in aging and metabolic diseases: bridging association and causality. Jyotiska Chaudhuri, et al. Cell Metab. 2018 Sep 4;28(3):337-352. PMC6355252, Figure 4

As shown in the top part of the figure, RAGE is a pattern recognition receptor that participates in primary immunity and has a variety of ligands. Important for our topic are the AGE, AGE-proteins, AGE-peptides and adducts from primary AGE catabolism and dietary AGEs. RAGE activation leads to a signaling cascade that produces NF-kB coordinated inflammatory responses that can lead to target tissue injury. Soluble forms of the receptor (esRAGE and sRAGE) are released to the circulation. Some authors suggest they serve to modulate the response acting as decoy ligands. They are useful as biomarkers of the whole-body AGE-RAGE axis.

Automatic matches of the figure's words to Homo sapiens gene names (unchecked): HMGB1, MMP7, MAPK1, MAPK3, MMP20, ADAM10, MMP14, MMP11, MMP13, MMP28, MMP23B, MMP12, MMP8, MMP9, MMP10, MMP3, MMP27, MMP25, MMP19, MMP21, MMP1, MMP2, NFKB1, AGER, MMP15, MMP16, MMP17, MMP24
